Organism: Pseudomonas fluorescens (strain ATCC BAA-477 / NRRL B-23932 / Pf-5)

Member: Ureidoglycolate lyase, gene allA (PFL_4369), UniProt Q4K8H2, EC 4.3.2.3
  (S)-ureidoglycolate = urea + glyoxylate [RHEA:11304]
  Cofactors: Ni(2+)
  Function: Catalyzes the catabolism of the allantoin degradation intermediate (S)-ureidoglycolate, generating urea and glyoxylate. Involved in the utilization of allantoin as nitrogen source.
  Evidence for the pathway: by sequence model

Sub-pathway: (S)-ureidoglycolate from allantoate (aminidohydrolase route)
Step 1 of 1: Probable allantoicase, gene alc (PFL_4368), UniProt Q4K8H3, EC 3.5.3.4
  allantoate + H2O = (S)-ureidoglycolate + urea [RHEA:11016]
  Evidence for the pathway: by sequence model

Pathway: (S)-allantoin degradation (nitrogen metabolism) in Pseudomonas fluorescens (strain ATCC BAA-477 / NRRL B-23932 / Pf-5).
